Fatty acid beta-oxidation in Aliivibrio fischeri (strain MJ11) (Vibrio fischeri)

Class: Lipid metabolism

Member: 3-ketoacyl-CoA thiolase, gene fadA (VFMJ11_0023), UniProt B5FEW7, EC 2.3.1.16
  an acyl-CoA + acetyl-CoA = a 3-oxoacyl-CoA + CoA [RHEA:21564]
  Location: Cytoplasm
  Evidence for the pathway: by sequence model
Member: Fatty acid oxidation complex subunit alpha, gene fadB (VFMJ11_0024), UniProt B5FEW8, EC 4.2.1.17, 5.1.2.3, 5.3.3.8, 1.1.1.35
  a (3S)-3-hydroxyacyl-CoA + NAD(+) = a 3-oxoacyl-CoA + NADH + H(+) [RHEA:22432]
  a (3S)-3-hydroxyacyl-CoA = a (2E)-enoyl-CoA + H2O [RHEA:16105]
  a 4-saturated-(3S)-3-hydroxyacyl-CoA = a (3E)-enoyl-CoA + H2O [RHEA:20724]
  (3S)-3-hydroxybutanoyl-CoA = (3R)-3-hydroxybutanoyl-CoA [RHEA:21760]
  a (3Z)-enoyl-CoA = a 4-saturated (2E)-enoyl-CoA [RHEA:45900]
  a (3E)-enoyl-CoA = a 4-saturated (2E)-enoyl-CoA [RHEA:45228]
  Evidence for the pathway: by sequence model
Member: 3-ketoacyl-CoA thiolase, gene fadI (VFMJ11_1944), UniProt B5FGB5, EC 2.3.1.16
  an acyl-CoA + acetyl-CoA = a 3-oxoacyl-CoA + CoA [RHEA:21564]
  Location: Cytoplasm
  Function: Catalyzes the final step of fatty acid oxidation in which acetyl-CoA is released and the CoA ester of a fatty acid two carbons shorter is formed.
  Evidence for the pathway: by sequence model
